Kinetic measurements of one enzymatic reaction (part 2 of 3)
Geobacillus stearothermophilus: glucose-6-phosphate isomerase (EC 5.3.1.9), pgi1 (P13375), pgi2 (P13376). Source: Glucosephosphate isomerase from Trypanosoma brucei. Cloning and characterization of the gene and analysis of the enzyme (PMID 2792108).
  D-Fructose 6-phosphate => D-Glucose 6-phosphate; inhibited by 6-Phosphogluconate; rate law Competitive inhibition; pH 7.6, 25 °C; Ki(6-Phosphogluconate) 0.00016 ± 8e-06 M
Geobacillus stearothermophilus: glucose-6-phosphate isomerase (EC 5.3.1.9), pgi1 (P13375), pgi2 (P13376). Source: Purification and characterization of glucose-6-phosphate isomerase from Bacillus stearothermophilus (PMID 5117529).
  D-Glucose 6-phosphate => D-Fructose 6-phosphate; rate law Michaelis-Menten; pH 8, 40 °C; Vmax 1.783e-05 mol s^-1 g^-1, concentration(D-Glucose 6-phosphate) 0 to 0.005 M, Km(D-Glucose 6-phosphate) 0.000198 M, concentration(unknown compound) 9e-06 mg/ml
  D-Glucose 6-phosphate => D-Fructose 6-phosphate; rate law Michaelis-Menten; pH 8, 65 °C; Vmax 7.733e-05 mol s^-1 g^-1, concentration(D-Glucose 6-phosphate) 0 to 0.005 M, Km(D-Glucose 6-phosphate) 0.000368 M, concentration(unknown compound) 9e-06 mg/ml
Geobacillus stearothermophilus: glucose-6-phosphate isomerase (EC 5.3.1.9), pgi2 (P13376), pgi1 (P13375). Source: Probing the location and function of the conserved histidine residue of phosphoglucose isomerase by using an active site directed inhibitor N-bromoacetylethanolamine phosphate (PMID 10595547).
  D-Fructose 6-phosphate => D-Glucose 6-phosphate; kcat/Km(D-Fructose 6-phosphate) 4.6e+05 M^-1 s^-1, kcat 130 ± 10 s^-1, Km(D-Fructose 6-phosphate) 0.00028 ± 7e-05 M
Geobacillus stearothermophilus: glucose-6-phosphate isomerase (EC 5.3.1.9), pgi2 (P13376), pgi1 (P13375). Source: Glucosephosphate isomerase from Trypanosoma brucei. Cloning and characterization of the gene and analysis of the enzyme (PMID 2792108).
  D-Fructose 6-phosphate => D-Glucose 6-phosphate; rate law Michaelis-Menten; pH 7.6, 25 °C; Vmax 0.005833 katal g^-1, concentration(D-Fructose 6-phosphate) 0.0013 M, Km(D-Fructose 6-phosphate) 4.8e-05 M
Homo sapiens: glucose-6-phosphate isomerase (EC 5.3.1.9).
  D-Glucose 6-phosphate => D-Fructose 6-phosphate; rate law Michaelis-Menten; recombinant; Vmax 0.006667 ± 0.0006533 katal g^-1, Km(D-Glucose 6-phosphate) 0.000445 ± 2.75e-05 M
  D-Fructose 6-phosphate => D-Glucose 6-phosphate; rate law Michaelis-Menten; recombinant; Km(D-Fructose 6-phosphate) 6.35e-05 ± 7.8e-06 M, Vmax 0.007417 ± 0.001027 katal g^-1
  D-Glucose 6-phosphate => D-Fructose 6-phosphate; pH 8, 37 °C; Km(D-Glucose 6-phosphate) 0.221 ± 0.055 M, concentration(D-Glucose 6-phosphate) 0.0001 to 0.0024 M
  D-Fructose 6-phosphate => D-Glucose 6-phosphate; pH 8, 37 °C; Km(D-Fructose 6-phosphate) 0.1694 ± 0.0435 M, concentration(D-Fructose 6-phosphate) 5e-05 to 0.0006 M
Homo sapiens: glucose-6-phosphate isomerase (EC 5.3.1.9), GPI (P06744). Source: Phosphoglucose isomerase of human erythrocytes and cardiac tissue (PMID 1128273).
  D-Fructose 6-phosphate => D-Glucose 6-phosphate; tissue erythrocyte; inhibited by 6-Phospho-D-gluconate; pH 8.3, 30 °C; Ki(6-Phospho-D-gluconate) 6.3e-05 M, Km(D-Fructose 6-phosphate) 7.1e-05 M, concentration(D-Fructose 6-phosphate) 0 to 0.004 M, specific enz. activity 0.01405 katal g^-1
  D-Glucose 6-phosphate => D-Fructose 6-phosphate; tissue erythrocyte; inhibited by 6-Phospho-D-gluconate; pH 8.3, 30 °C; specific enz. activity 0.01405 katal g^-1, Ki(6-Phospho-D-gluconate) 6.3e-05 M, Km(D-Glucose 6-phosphate) 0.00012 M
  D-Fructose 6-phosphate => D-Glucose 6-phosphate; tissue heart muscle; inhibited by 6-Phospho-D-gluconate; pH 8.3, 30 °C; Km(D-Fructose 6-phosphate) 7.1e-05 M, specific enz. activity 0.01457 katal g^-1, Ki(6-Phospho-D-gluconate) 6.3e-05 M, concentration(D-Fructose 6-phosphate) 0 to 0.004 M
  D-Glucose 6-phosphate => D-Fructose 6-phosphate; tissue heart muscle; inhibited by 6-Phospho-D-gluconate; pH 8.3, 30 °C; Ki(6-Phospho-D-gluconate) 6.3e-05 M, specific enz. activity 0.01457 katal g^-1, Km(D-Glucose 6-phosphate) 0.00012 M
Homo sapiens: glucose-6-phosphate isomerase (EC 5.3.1.9), GPI (P06744). Source: Identification and purification of glucose phosphate isomerase of Plasmodium falciparum (PMID 1435856).
  D-Fructose 6-phosphate => D-Glucose 6-phosphate; tissue erythrocyte; rate law Michaelis-Menten; pH 8, 37 °C; Km(D-Fructose 6-phosphate) 1.75e-07 M, concentration(D-Fructose 6-phosphate) 2.5e-05 to 0.01 M
Homo sapiens: glucose-6-phosphate isomerase (EC 5.3.1.9), GPI (P06744). Source: Phosphoglucose isomerase from human erythrocyte. Preparation and properties (PMID 5135316).
  D-Fructose 6-phosphate => D-Glucose 6-phosphate; tissue erythrocyte; rate law Michaelis-Menten; pH 8, 37 °C; concentration(D-Fructose 6-phosphate) 3e-05 to 0.001 M, Km(D-Fructose 6-phosphate) 2.13e-05 ± 6.9e-07 M
  D-Fructose 6-phosphate => D-Glucose 6-phosphate; tissue erythrocyte; rate law Michaelis-Menten; pH 8, 37 °C; concentration(D-Fructose 6-phosphate) 3e-05 to 0.001 M, Km(D-Fructose 6-phosphate) 2.05e-05 ± 7e-07 M
  D-Fructose 6-phosphate => D-Glucose 6-phosphate; tissue erythrocyte; inhibited by 6-Phospho-D-gluconate; rate law Competitive inhibition; pH 8, 37 °C; concentration(D-Fructose 6-phosphate) 3e-05 to 0.001 M, Km(D-Fructose 6-phosphate) 1.86e-05 ± 2.7e-06 M, concentration(6-Phospho-D-gluconate) 1e-05 to 3e-05 M, Ki(6-Phospho-D-gluconate) 8.9e-06 ± 6.8e-07 M, kcat 3333 ± 116.7 s^-1
Ictalurus punctatus: glucose-6-phosphate isomerase (EC 5.3.1.9). Source: Isolation and characterization of tissue-specific isozymes of glucosephosphate isomerase from catfish and conger (PMID 1158881).
  D-Fructose 6-phosphate => D-Glucose 6-phosphate; tissue liver; inhibited by 6-Phospho-D-gluconate; rate law Competitive inhibition; 30 °C; Ki(6-Phospho-D-gluconate) 5.5e-05 M, Km(D-Fructose 6-phosphate) 0.00014 M
  D-Fructose 6-phosphate => D-Glucose 6-phosphate; tissue muscle; inhibited by 6-Phospho-D-gluconate; rate law Competitive inhibition; 30 °C; Km(D-Fructose 6-phosphate) 0.0002 M, Ki(6-Phospho-D-gluconate) 3.8e-05 M
Lactobacillus casei: glucose-6-phosphate isomerase (EC 5.3.1.9). Source: Functional multiplicity of phosphoglucose isomerase from Lactobacillus casei (PMID 6251893).
  D-Glucose 6-phosphate => D-Fructose 6-phosphate; rate law Michaelis-Menten; pH 7.5, 37 °C; concentration(unknown compound) 0.0005 to 0.001 mg/ml, Vmax 0.003183 katal g^-1, Km(D-Glucose 6-phosphate) 0.0011 M, concentration(D-Glucose 6-phosphate) 0 to 0.02 M
  D-Glucose 6-phosphate => D-Fructose 6-phosphate; rate law Michaelis-Menten; pH 7.5, 37 °C; concentration(D-Glucose 6-phosphate) 0.02 M, Km(D-Glucose 6-phosphate) 1.1e-05 M, concentration(unknown compound) 0.0005 to 0.001 mg/ml, Vmax 0.01233 katal g^-1
  D-Glucose 6-phosphate => D-Fructose 6-phosphate; rate law Michaelis-Menten; pH 7.5, 37 °C; Vmax 0.01233 katal g^-1, Km(D-Glucose 6-phosphate) 1.6e-05 M, concentration(D-Glucose 6-phosphate) 0.02 M, concentration(unknown compound) 0.0005 to 0.001 mg/ml
  D-Glucose 6-phosphate => D-Fructose 6-phosphate; inhibited by Erythrose-4-phosphate; rate law Inhibition; pH 7.5, 37 °C; concentration(D-Glucose 6-phosphate) 0.02 M, Ki(Erythrose-4-phosphate) 0.00016 M, concentration(Erythrose-4-phosphate) 0 to 0.0004 M
  D-Glucose 6-phosphate => D-Fructose 6-phosphate; inhibited by Erythrose-4-phosphate; rate law Inhibition; pH 7.5, 37 °C; concentration(Erythrose-4-phosphate) 0 to 0.0008 M, concentration(D-Glucose 6-phosphate) 0.02 M, Hill coefficient(Erythrose-4-phosphate) 0.5, Ki(Erythrose-4-phosphate) 0.00022 M
Lactococcus lactis subsp. lactis: glucose-6-phosphate isomerase (EC 5.3.1.9).
  D-Glucose 6-phosphate => D-Fructose 6-phosphate; pH 7.2, 30 °C; Km(D-Glucose 6-phosphate) 0.005 M, concentration(D-Glucose 6-phosphate) 0 to 0.01 M, Km(D-Glucose 6-phosphate) 0.0015 M
Methanocaldococcus jannaschii: glucose-6-phosphate isomerase (EC 5.3.1.9), pgi (Q59000). Source: Glucose-6-phosphate isomerase from the hyperthermophilic archaeon Methanococcus jannaschii: characterization of the first archaeal member of the phosphoglucose isomerase superfamily (PMID 14655001).
  D-Fructose 6-phosphate => D-Glucose 6-phosphate; rate law Michaelis-Menten; recombinant; pH 6.3, 50 °C; concentration(D-Fructose 6-phosphate) 0.01 M, Vmax 0.0003417 ± 8.334e-06 katal g^-1, Km(D-Fructose 6-phosphate) 4e-05 M
  D-Glucose 6-phosphate => D-Fructose 6-phosphate; rate law Michaelis-Menten; recombinant; pH 6.3, 50 °C; concentration(D-Glucose 6-phosphate) 0.01 M, Vmax 0.00015 katal g^-1, Km(D-Glucose 6-phosphate) 0.001 M
  D-Fructose 6-phosphate => D-Glucose 6-phosphate; inhibited by Erythrose-4-phosphate; rate law Competitive inhibition; recombinant; pH 6.3, 50 °C; Vmax 0.0003417 ± 8.334e-06 katal g^-1, concentration(Erythrose-4-phosphate) 2.5e-06 M, Ki(Erythrose-4-phosphate) 6e-05 M, Km(D-Fructose 6-phosphate) 0.0018 M, concentration(D-Fructose 6-phosphate) 0.01 M
  D-Fructose 6-phosphate => D-Glucose 6-phosphate; inhibited by 6-Phosphogluconate; rate law Competitive inhibition; recombinant; pH 6.3, 50 °C; Ki(6-Phosphogluconate) 2e-05 M, concentration(D-Fructose 6-phosphate) 0.01 M
Methanosarcina mazei: glucose-6-phosphate isomerase (EC 5.3.1.9).
  D-Fructose 6-phosphate => D-Glucose 6-phosphate; rate law Michaelis-Menten; recombinant; pH 7.4, 37 °C; concentration(D-Fructose 6-phosphate) 0.005 M, Km(D-Fructose 6-phosphate) 0.0007 M, Vmax 4.333e-05 katal g^-1
  D-Fructose 6-phosphate => D-Glucose 6-phosphate; rate law Inhibition; recombinant; pH 7.4, 37 °C; concentration(D-Fructose 6-phosphate) 0.005 M, Ki(D-Erythrose 4-phosphate) 0.0018 M
  D-Fructose 6-phosphate => D-Glucose 6-phosphate; rate law Inhibition; recombinant; pH 7.4, 37 °C; Ki(6-Phospho-D-gluconate) 0.00015 M, concentration(D-Fructose 6-phosphate) 0.005 M
  D-Fructose 6-phosphate => D-Glucose 6-phosphate; rate law Inhibition; recombinant; pH 7.4, 37 °C; concentration(D-Fructose 6-phosphate) 0.005 M, Ki(Sorbitol 6-phosphate) 3e-05 M
Methanosarcina mazei: glucose-6-phosphate isomerase (EC 5.3.1.9). Source: Cupin-type phosphoglucose isomerases (Cupin-PGIs) constitute a novel metal-dependent PGI family representing a convergent line of PGI evolution (PMID 15716432).
  D-Glucose 6-phosphate => D-Fructose 6-phosphate; rate law Michaelis-Menten; recombinant; pH 7.4, 37 °C; Vmax 4e-05 katal g^-1, concentration(D-Glucose 6-phosphate) 0.0001 to 0.015 M, Km(D-Glucose 6-phosphate) 0.001 M
  D-Fructose 6-phosphate => D-Glucose 6-phosphate; inhibited by Ethylenediaminetetraacetic acid; cofactor Mn2+; recombinant; pH 7.6, 37 °C; Vmax 3.833e-05 katal g^-1, concentration(Mn2+) 5e-06 to 0.003 M, concentration(Ethylenediaminetetraacetic acid) 0.5 M, Ki(Ethylenediaminetetraacetic acid) 0.101 M, concentration(D-Fructose 6-phosphate) 0.005 M, Km(Mn2+) 0.00022 M
  D-Fructose 6-phosphate => D-Glucose 6-phosphate; inhibited by Ethylenediaminetetraacetic acid; cofactor Ni2+; recombinant; pH 7.6, 37 °C; Vmax 3.833e-05 katal g^-1, concentration(Ethylenediaminetetraacetic acid) 0.5 M, Km(Ni2+) 0.00118 M, Ki(Ethylenediaminetetraacetic acid) 0.101 M, concentration(D-Fructose 6-phosphate) 0.005 M, concentration(Ni2+) 5e-06 to 0.003 M
  D-Fructose 6-phosphate => D-Glucose 6-phosphate; inhibited by Ethylenediaminetetraacetic acid; cofactor Fe2+; recombinant; pH 7.6, 37 °C; concentration(Ethylenediaminetetraacetic acid) 0.5 M, Vmax 3.833e-05 katal g^-1, concentration(D-Fructose 6-phosphate) 0.005 M, concentration(Fe2+) 5e-06 to 0.003 M, Ki(Ethylenediaminetetraacetic acid) 0.101 M, Km(Fe2+) 0.0002 M
  D-Fructose 6-phosphate => D-Glucose 6-phosphate; inhibited by Ethylenediaminetetraacetic acid; cofactor Zn2+; recombinant; pH 7.6, 37 °C; Ki(Ethylenediaminetetraacetic acid) 0.101 M, Km(Zn2+) 0.00013 M, concentration(Zn2+) 5e-06 to 0.003 M, concentration(D-Fructose 6-phosphate) 0.005 M, Vmax 2.167e-05 katal g^-1, concentration(Ethylenediaminetetraacetic acid) 0.5 M
Mus musculus: glucose-6-phosphate isomerase (EC 5.3.1.9).
  D-Glucose 6-phosphate => D-Fructose 6-phosphate; pH 7, 38 °C; Km(D-Glucose 6-phosphate) 0.00021 M
Mus musculus: glucose-6-phosphate isomerase (EC 5.3.1.9), Gpi (P06745). Source: Application of metabolic control analysis to the study of toxic effects of copper in muscle glycolysis (PMID 10069389).
  D-Glucose 6-phosphate => D-Fructose 6-phosphate; tissue leg muscle; rate law Reversible Michaelis-Menten; pH 7.4, 37 °C; Km(D-Fructose 6-phosphate) 0.000272 M, Km(D-Glucose 6-phosphate) 0.00048 M, Vmax 0.0002079 mol s^-1 g^-1, Vmax 0.0003021 mol s^-1 g^-1
Mus musculus: glucose-6-phosphate isomerase (EC 5.3.1.9), Gpi (P06745). Source: Increased glucose metabolism and ATP level in brain tissue of Huntington's disease transgenic mice (PMID 18721135).
  D-Glucose 6-phosphate => D-Fructose 6-phosphate; tissue brain; Vmax 5.483e-05 ± 7e-06 mol s^-1 g^-1
  D-Glucose 6-phosphate => D-Fructose 6-phosphate; tissue brain; Vmax 5.35e-05 ± 6.5e-06 mol s^-1 g^-1
Mus musculus: glucose-6-phosphate isomerase (EC 5.3.1.9), Gpi (P06745). Source: Comparison of control analysis data using different approaches: modelling and experiments with muscle extract (PMID 9414093).
  D-Glucose 6-phosphate => D-Fructose 6-phosphate; tissue muscle; rate law Reversible Michaelis-Menten; pH 7.4, 37 °C; Vmax 0.0003021 mol s^-1 g^-1, Km(D-Fructose 6-phosphate) 0.000272 M, Vmax 0.0002079 mol s^-1 g^-1, Km(D-Glucose 6-phosphate) 0.00048 M
Mycobacterium tuberculosis: glucose-6-phosphate isomerase (EC 5.3.1.9), pgi (A5U0Y6). Source: Biochemical characterization of recombinant phosphoglucose isomerase of Mycobacterium tuberculosis (PMID 16212940).
  D-Glucose 6-phosphate => D-Fructose 6-phosphate; rate law Michaelis-Menten; recombinant; pH 7.6, 22 °C; concentration(D-Glucose 6-phosphate) 5e-06 to 0.02 M, Km(D-Glucose 6-phosphate) 0.000318 M, Vmax 5.333e-07 mol s^-1 g^-1
  D-Glucose 6-phosphate => D-Fructose 6-phosphate; inhibited by 6-Phosphogluconate; rate law Inhibition; recombinant; pH 7.6, 22 °C; concentration(6-Phosphogluconate) 0.0001 to 0.002 M, concentration(D-Fructose 6-phosphate) 5e-06 to 0.02 M, Ki(6-Phosphogluconate) 0.0008 M
Mycobacterium tuberculosis: glucose-6-phosphate isomerase (EC 5.3.1.9), pgi (P9WN69). Source: Functional phosphoglucose isomerase from Mycobacterium tuberculosis H37Rv: rapid purification with high yield and purity (PMID 17126561).
  D-Fructose 6-phosphate => D-Glucose 6-phosphate; rate law Michaelis-Menten; recombinant; pH 7.6, 25 °C; Km(D-Fructose 6-phosphate) 0.00027 ± 3e-05 M, Vmax 5.333e-10 mol/s, concentration(D-Fructose 6-phosphate) 0 to 0.01 M
  D-Fructose 6-phosphate => D-Glucose 6-phosphate; inhibited by 6-Phosphogluconate; rate law Competitive inhibition; recombinant; pH 7.6, 25 °C; concentration(D-Fructose 6-phosphate) 0.0001 to 0.001 M, Ki(6-Phosphogluconate) 0.00075 M, Km(D-Fructose 6-phosphate) 0.00027 ± 3e-05 M, concentration(6-Phosphogluconate) 0 to 0.005 M
Oryctolagus cuniculus: glucose-6-phosphate isomerase (EC 5.3.1.9).
  D-Fructose 6-phosphate => D-Glucose 6-phosphate; pH 8, 30 °C; concentration(D-Fructose 6-phosphate) 1e-05 to 0.001 M, Km(D-Fructose 6-phosphate) 0.00074 M
  D-Fructose 6-phosphate => D-Glucose 6-phosphate; rate law Competitive inhibition; pH 7, 30 °C; concentration(6-Phospho-D-gluconate) 1e-05 to 0.001 M, concentration(D-Fructose 6-phosphate) 6.6e-05 to 0.00033 M, Ki(6-Phospho-D-gluconate) 0.000195 M
  D-Glucose 6-phosphate => D-Fructose 6-phosphate; pH 8.5, 30 °C; Keq 0.32, concentration(D-Glucose 6-phosphate) 0.0001 to 0.0032 M, Km(D-Glucose 6-phosphate) 0.00031 ± 5.6e-05 M, Vmax 0.009767 ± 0.0002333 mol s^-1 g^-1
Oryctolagus cuniculus: glucose-6-phosphate isomerase (EC 5.3.1.9), GPI (Q9N1E2). Source: The enediolate analogue 5-phosphoarabinonate as a mechanistic probe for phosphoglucose isomerase (PMID 240821).
  D-Fructose 6-phosphate => D-Glucose 6-phosphate; tissue muscle; inhibited by 5-Phosphoarabinonate; rate law Competitive inhibition; pH 7, 30 °C; Km(D-Fructose 6-phosphate) 8e-05 M, Ki(5-Phosphoarabinonate) 4.6e-07 M, Vmax 2.917e-07 M s^-1
  D-Fructose 6-phosphate => D-Glucose 6-phosphate; tissue muscle; inhibited by 5-Phosphoarabinonate; rate law Competitive inhibition; pH 6, 30 °C; Ki(5-Phosphoarabinonate) 3e-07 M
  D-Fructose 6-phosphate => D-Glucose 6-phosphate; tissue muscle; inhibited by 4-Phospho-D-erythronate; rate law Competitive inhibition; pH 6, 30 °C; Ki(4-Phospho-D-erythronate) 2e-05 M
Oryctolagus cuniculus: glucose-6-phosphate isomerase (EC 5.3.1.9), GPI (Q9N1E2). Source: Mechanistic implications of the pH independence of inhibition of phosphoglucose isomerase by neutral sugar phosphates (PMID 240822).
  D-Fructose 6-phosphate => D-Glucose 6-phosphate; tissue muscle; inhibited by D-Sorbitol 6-phosphate, D-Erythrose 4-phosphate, D-Erythritol 4-phosphate, D-Arabinose 5-phosphate; rate law Competitive inhibition; 30 °C; Ki(D-Arabinose 5-phosphate) 5e-05 M, Ki(D-Erythritol 4-phosphate) 0.0001 M, Ki(D-Erythrose 4-phosphate) 7e-07 M, Ki(D-Sorbitol 6-phosphate) 4e-05 M
Oryctolagus cuniculus: glucose-6-phosphate isomerase (EC 5.3.1.9), GPI (Q9N1E2). Source: Glucosephosphate isomerase from Trypanosoma brucei. Cloning and characterization of the gene and analysis of the enzyme (PMID 2792108).
  D-Fructose 6-phosphate => D-Glucose 6-phosphate; tissue muscle; rate law Michaelis-Menten; pH 7.6, 25 °C; Vmax 0.009417 katal g^-1, concentration(D-Fructose 6-phosphate) 0.0013 M, Km(D-Fructose 6-phosphate) 0.000119 ± 2.8e-05 M
  D-Fructose 6-phosphate => D-Glucose 6-phosphate; tissue muscle; inhibited by 6-Phosphogluconate; rate law Competitive inhibition; pH 7.6, 25 °C; Ki(6-Phosphogluconate) 0.00012 ± 3e-05 M
Oryctolagus cuniculus: glucose-6-phosphate isomerase (EC 5.3.1.9), GPI (Q9N1E2). Source: A rapid pH-stat assay for phosphofructokinase and the forward reaction of phosphoglucose isomerase (PMID 4221026).
  D-Glucose 6-phosphate => D-Fructose 6-phosphate; tissue muscle; pH 8.5, 30 °C; concentration(D-Glucose 6-phosphate) 0 to 0.003 M, Km(D-Glucose 6-phosphate) 0.00025 ± 0.0002 M, specific enz. activity 5.5e-07 to 1.117e-06 katal l^-1
Oryctolagus cuniculus: glucose-6-phosphate isomerase (EC 5.3.1.9), GPI (Q9N1E2). Source: A variant of rabbit phosphoglucose isomerase (PMID 5419747).
  D-Fructose 6-phosphate => D-Glucose 6-phosphate; tissue erythrocyte; inhibited by 6-Phospho-D-gluconate; rate law Competitive inhibition; pH 7, 30 °C; concentration(D-Fructose 6-phosphate) 6.6e-05 to 0.00033 M, Ki(6-Phospho-D-gluconate) 7.5e-05 M, concentration(6-Phospho-D-gluconate) 1e-05 to 0.001 M
  D-Fructose 6-phosphate => D-Glucose 6-phosphate; tissue erythrocyte; pH 8, 30 °C; Km(D-Fructose 6-phosphate) 0.000208 M, concentration(D-Fructose 6-phosphate) 1e-05 to 0.001 M
Oryctolagus cuniculus: glucose-6-phosphate isomerase (EC 5.3.1.9), GPI (Q9N1E2). Source: Kinetic studies dealing with immobilized reversible enzyme system. Experimental evidence for shift of apparent equilibrium constant within bienzyme system (PMID 558187).
  D-Fructose 6-phosphate => D-Glucose 6-phosphate; tissue muscle; pH 7.4; concentration(D-Fructose 6-phosphate) 0 to 0.008 M, Km(D-Fructose 6-phosphate) 0.0009 M
  D-Fructose 6-phosphate => D-Glucose 6-phosphate; tissue muscle; pH 7.4; concentration(D-Fructose 6-phosphate) 0 to 0.008 M, Km(D-Fructose 6-phosphate) 0.0005 M
Oryctolagus cuniculus: glucose-6-phosphate isomerase (EC 5.3.1.9), GPI (Q9N1E2). Source: The effect of pH and temperature on the kinetic parameters of phosphoglucose isomerase. Participation of histidine and lysine in a proposed dual function mechanism (PMID 5647261).
  D-Fructose 6-phosphate => D-Glucose 6-phosphate; tissue skeletal muscle; pH 8.5, 30 °C; Keq 0.32, Vmax 0.01728 ± 0.0002167 mol s^-1 g^-1, Km(D-Fructose 6-phosphate) 0.000174 ± 1.3e-05 M, concentration(D-Fructose 6-phosphate) 0.0001 to 0.003 M
  D-Glucose 6-phosphate => D-Fructose 6-phosphate; tissue skeletal muscle; Keq 0.3
Oryctolagus cuniculus: glucose-6-phosphate isomerase (EC 5.3.1.9), GPI (Q9N1E2). Source: Arginine-specific modification of rabbit muscle phosphoglucose isomerase: differences in the inactivation by phenylglyoxal and butanedione and in the protection by substrate analogs (PMID 6838203).
  D-Fructose 6-phosphate => D-Glucose 6-phosphate; tissue skeletal muscle; inhibited by Phenylglyoxal; rate const. 0.0003333 s^-1, concentration(Phenylglyoxal) 0.014 M, rate const. 0.0001917 s^-1, concentration(Enzyme) 1.4e-05 M
  D-Fructose 6-phosphate => D-Glucose 6-phosphate; tissue skeletal muscle; inhibited by Dimethylglyoxal; rate const. 0.0008889 s^-1, rate const. 0.001917 s^-1, concentration(Enzyme) 1e-05 M, concentration(2,3-Butanedione) 0.01 M
  D-Fructose 6-phosphate => D-Glucose 6-phosphate; tissue skeletal muscle; inhibited by Dimethylglyoxal; concentration(2,3-Butanedione) 0.01 M, concentration(Enzyme) 4.1e-05 M, rate const. 0.0005278 s^-1
  D-Fructose 6-phosphate => D-Glucose 6-phosphate; tissue skeletal muscle; inhibited by Dimethylglyoxal; concentration(2,3-Butanedione) 0.01 M, concentration(Enzyme) 4.1e-05 M, rate const. 7.778e-05 s^-1, concentration(5-Phosphoarabinonate) 0.005 M
  D-Fructose 6-phosphate => D-Glucose 6-phosphate; tissue skeletal muscle; inhibited by Phenylglyoxal, Dimethylglyoxal; concentration(2,3-Butanedione) 0.01 M, concentration(Phenylglyoxal) 0.025 M, concentration(Enzyme) 1.5e-05 M, rate const. 1.778e-05 s^-1
  D-Fructose 6-phosphate => D-Glucose 6-phosphate; tissue skeletal muscle; inhibited by Phenylglyoxal; rate const. 0.0001972 s^-1, concentration(Enzyme) 1.5e-05 M, rate const. 1.861e-05 s^-1, concentration(Phenylglyoxal) 0.025 M
  D-Fructose 6-phosphate => D-Glucose 6-phosphate; tissue skeletal muscle; inhibited by Dimethylglyoxal, Phenylglyoxal; concentration(Phenylglyoxal) 0.025 M, concentration(2,3-Butanedione) 0.01 M, concentration(Enzyme) 1.5e-05 M, rate const. 9.167e-06 s^-1, rate const. 0.000225 s^-1, concentration(5-Phosphoarabinonate) 0.005 M
  D-Fructose 6-phosphate => D-Glucose 6-phosphate; tissue skeletal muscle; inhibited by Phenylglyoxal, Dimethylglyoxal; concentration(2,3-Butanedione) 0.01 M, concentration(Enzyme) 1.5e-05 M, concentration(Phenylglyoxal) 0.025 M, concentration(5-Phosphoarabinonate) 0.005 M, rate const. 0.0004167 s^-1, rate const. 1.861e-05 s^-1, concentration(D-Fructose 6-phosphate) 0.015 M
Pisum sativum: glucose-6-phosphate isomerase (EC 5.3.1.9). Source: Correlated changes of some enzyme activities and cofactor and substrate contents of pea cotyledon tissue during germination (PMID 4385939).
  D-Glucose 6-phosphate => D-Fructose 6-phosphate; tissue cotyledon; pH 7.4, 25 °C; Km(D-Glucose 6-phosphate) 0.017 M
Pisum sativum: glucose-6-phosphate isomerase (EC 5.3.1.9). Source: Crystallization and properties of pea glucosephosphate isomerase (PMID 6066300).
  D-Glucose 6-phosphate => D-Fructose 6-phosphate; inhibited by 6-Phospho-D-gluconate; rate law Competitive inhibition; pH 7.5, 37 °C; concentration(D-Glucose 6-phosphate) 0 to 0.004 M, Vmax 0.025 mol s^-1 g^-1, Km(D-Glucose 6-phosphate) 0.00027 M, concentration(6-Phospho-D-gluconate) 0 to 0.0001 M, Ki(6-Phospho-D-gluconate) 1.3e-05 M
Plasmodium falciparum: glucose-6-phosphate isomerase (EC 5.3.1.9), GGI.R1 (P18240). Source: Identification and purification of glucose phosphate isomerase of Plasmodium falciparum (PMID 1435856).
  D-Fructose 6-phosphate => D-Glucose 6-phosphate; tissue erythrocyte; rate law Michaelis-Menten; pH 8, 37 °C; Km(D-Fructose 6-phosphate) 2.28e-07 M, concentration(D-Fructose 6-phosphate) 2.5e-05 to 0.01 M
  D-Fructose 6-phosphate => D-Glucose 6-phosphate; tissue erythrocyte; rate law Michaelis-Menten; pH 8, 37 °C; concentration(D-Fructose 6-phosphate) 2.5e-05 to 0.01 M, Km(D-Fructose 6-phosphate) 2.76e-07 M
  D-Fructose 6-phosphate => D-Glucose 6-phosphate; tissue erythrocyte; rate law Michaelis-Menten; pH 8, 37 °C; Km(D-Fructose 6-phosphate) 2.7e-07 M, concentration(D-Fructose 6-phosphate) 2.5e-05 to 0.01 M
Plasmodium falciparum: glucose-6-phosphate isomerase (EC 5.3.1.9), GGI.R1 (P18240). Source: Construction and validation of a detailed kinetic model of glycolysis in Plasmodium falciparum (PMID 25693925).
  D-Glucose 6-phosphate => D-Fructose 6-phosphate; Kd(D-Glucose 6-phosphate) 0.001008 M, Kd(D-Fructose 6-phosphate) 9.665e-05 M, Keq 0.33, Vmax 0.01334 M s^-1
Pyrobaculum aerophilum: glucose-6-phosphate isomerase (EC 5.3.1.9), pgi/pmi (Q8ZWV0). Source: Bifunctional phosphoglucose/phosphomannose isomerase from the hyperthermophilic archaeon Pyrobaculum aerophilum (PMID 15290326).
  D-Glucose 6-phosphate => D-Fructose 6-phosphate; rate law Michaelis-Menten; recombinant; pH 7.4, 50 °C; Vmax 0.0008333 ± 5e-05 katal g^-1, Km(D-Glucose 6-phosphate) 0.0027 ± 0.0004 M
  D-Glucose 6-phosphate => D-Fructose 6-phosphate; rate law Michaelis-Menten; recombinant; pH 7.4, 80 °C; Km(D-Glucose 6-phosphate) 0.0019 ± 0.0004 M, Vmax 0.0025 ± 0.0002 katal g^-1
  D-Fructose 6-phosphate => D-Glucose 6-phosphate; rate law Michaelis-Menten; recombinant; pH 7.4, 50 °C; Km(D-Fructose 6-phosphate) 0.0003 ± 6e-05 M, Vmax 0.0005217 ± 3.667e-05 katal g^-1
  D-Fructose 6-phosphate => D-Glucose 6-phosphate; rate law Michaelis-Menten; recombinant; pH 7.4, 80 °C; Km(D-Fructose 6-phosphate) 6e-05 ± 1e-05 M, Vmax 0.001817 ± 9.167e-05 katal g^-1
  D-Glucose 6-phosphate => D-Fructose 6-phosphate; inhibited by Erythrose-4-phosphate; rate law Inhibition; recombinant; pH 7.4; Ki(Erythrose-4-phosphate) 1.4e-06 ± 2e-07 M
  D-Glucose 6-phosphate => D-Fructose 6-phosphate; inhibited by 6-Phosphogluconate; rate law Inhibition; recombinant; pH 7.4; Ki(6-Phosphogluconate) 0.00011 ± 1e-05 M
Pyrococcus furiosus: glucose-6-phosphate isomerase (EC 5.3.1.9).
  D-Fructose 6-phosphate => D-Glucose 6-phosphate; recombinant; pH 7, 80 °C; Km(Ni2+) 7e-06 M, concentration(Ethylenediaminetetraacetic acid) 0.5 M, Ki(Ethylenediaminetetraacetic acid) 0.055 M, concentration(Ni2+) 5e-06 to 0.003 M, Vmax 0.001017 katal g^-1, concentration(D-Fructose 6-phosphate) 0.005 M
Pyrococcus furiosus: glucose-6-phosphate isomerase (EC 5.3.1.9), pgiA (P83194). Source: Novel type of glucose-6-phosphate isomerase in the hyperthermophilic archaeon Pyrococcus furiosus (PMID 11344151).
  D-Glucose 6-phosphate => D-Fructose 6-phosphate; rate law Michaelis-Menten; pH 7, 80 °C; Km(D-Glucose 6-phosphate) 0.0087 M, Vmax 0.002167 katal g^-1, concentration(D-Glucose 6-phosphate) 0 to 0.02 M, concentration(unknown compound) 0.00072 mg/ml
  D-Fructose 6-phosphate => D-Glucose 6-phosphate; rate law Michaelis-Menten; pH 7, 80 °C; concentration(unknown compound) 0.00072 to 0.002 mg/ml, Vmax 0.01333 katal g^-1, Km(D-Fructose 6-phosphate) 0.001 M
  D-Fructose 6-phosphate => D-Glucose 6-phosphate; rate law Michaelis-Menten; recombinant; pH 7, 80 °C; concentration(unknown compound) 0.00072 to 0.002 mg/ml, Vmax 0.01333 katal g^-1, Km(D-Fructose 6-phosphate) 0.0012 M
  D-Glucose 6-phosphate => D-Fructose 6-phosphate; rate law Michaelis-Menten; recombinant; pH 7, 80 °C; concentration(D-Glucose 6-phosphate) 0 to 0.02 M, Vmax 0.002 katal g^-1, Km(D-Glucose 6-phosphate) 0.0079 M, concentration(unknown compound) 0.00072 mg/ml
Pyrococcus furiosus: glucose-6-phosphate isomerase (EC 5.3.1.9), pgiA (P83194). Source: The phosphoglucose isomerase from the hyperthermophilic archaeon Pyrococcus furiosus is a unique glycolytic enzyme that belongs to the cupin superfamily (PMID 11533028).
  D-Fructose 6-phosphate => D-Glucose 6-phosphate; rate law Michaelis-Menten; pH 7, 50 °C; Vmax 0.000335 ± 1.217e-05 katal g^-1, kcat/Km(D-Fructose 6-phosphate) 1.15e+04 M^-1 s^-1, concentration(D-Fructose 6-phosphate) 5e-05 to 0.0035 M, Km(D-Fructose 6-phosphate) 0.00063 ± 7e-05 M
  D-Fructose 6-phosphate => D-Glucose 6-phosphate; rate law Michaelis-Menten; recombinant; pH 7, 50 °C; Vmax 0.00032 ± 6.167e-06 katal g^-1, concentration(D-Fructose 6-phosphate) 5e-05 to 0.0035 M, kcat/Km(D-Fructose 6-phosphate) 1.65e+04 M^-1 s^-1, Km(D-Fructose 6-phosphate) 0.00042 ± 3e-05 M
  D-Glucose 6-phosphate => D-Fructose 6-phosphate; rate law Michaelis-Menten; recombinant; pH 7, 50 °C; Km(D-Glucose 6-phosphate) 0.002 ± 0.00017 M, Vmax 0.000795 ± 2.333e-05 katal g^-1, kcat/Km(D-Glucose 6-phosphate) 8600 M^-1 s^-1, concentration(D-Glucose 6-phosphate) 0.00047 to 0.01 M
  D-Glucose 6-phosphate => D-Fructose 6-phosphate; rate law Michaelis-Menten; pH 7, 50 °C; Km(D-Glucose 6-phosphate) 0.00199 ± 0.00011 M, Vmax 0.0005717 ± 1.183e-05 katal g^-1, kcat/Km(D-Glucose 6-phosphate) 6200 M^-1 s^-1, concentration(D-Glucose 6-phosphate) 0.00047 to 0.01 M
Pyrococcus furiosus: glucose-6-phosphate isomerase (EC 5.3.1.9), pgiA (P83194). Source: Cupin-type phosphoglucose isomerases (Cupin-PGIs) constitute a novel metal-dependent PGI family representing a convergent line of PGI evolution (PMID 15716432).
  D-Fructose 6-phosphate => D-Glucose 6-phosphate; inhibited by Ethylenediaminetetraacetic acid; cofactor Zn2+; recombinant; pH 7, 80 °C; Ki(Ethylenediaminetetraacetic acid) 0.055 M, concentration(Ethylenediaminetetraacetic acid) 0.5 M, concentration(Zn2+) 5e-06 to 0.003 M, Km(Zn2+) 1.7e-05 M, Vmax 0.00085 katal g^-1, concentration(D-Fructose 6-phosphate) 0.005 M
  D-Fructose 6-phosphate => D-Glucose 6-phosphate; inhibited by Ethylenediaminetetraacetic acid; cofactor Fe2+; recombinant; pH 7, 80 °C; concentration(Fe2+) 5e-06 to 0.003 M, Vmax 0.001533 katal g^-1, concentration(D-Fructose 6-phosphate) 0.005 M, Ki(Ethylenediaminetetraacetic acid) 0.055 M, Km(Fe2+) 4e-05 M, concentration(Ethylenediaminetetraacetic acid) 0.5 M
  D-Fructose 6-phosphate => D-Glucose 6-phosphate; inhibited by Ethylenediaminetetraacetic acid; cofactor Mn2+; recombinant; pH 7, 80 °C; concentration(Mn2+) 5e-06 to 0.003 M, Km(Mn2+) 6.1e-05 M, concentration(D-Fructose 6-phosphate) 0.005 M, Ki(Ethylenediaminetetraacetic acid) 0.055 M, concentration(Ethylenediaminetetraacetic acid) 0.5 M, Vmax 0.0004333 katal g^-1
  D-Glucose 6-phosphate => D-Fructose 6-phosphate; rate law Michaelis-Menten; recombinant; pH 7, 80 °C; Km(D-Glucose 6-phosphate) 0.0029 M, Vmax 0.002167 katal g^-1, concentration(D-Glucose 6-phosphate) 0.0001 to 0.015 M
  D-Fructose 6-phosphate => D-Glucose 6-phosphate; inhibited by D-Erythrose 4-phosphate; rate law Inhibition; recombinant; pH 7, 80 °C; concentration(D-Fructose 6-phosphate) 0.005 M, Ki(D-Erythrose 4-phosphate) 0.0039 M
  D-Fructose 6-phosphate => D-Glucose 6-phosphate; inhibited by 6-Phospho-D-gluconate; rate law Inhibition; recombinant; pH 7, 80 °C; concentration(D-Fructose 6-phosphate) 0.005 M, Ki(6-Phospho-D-gluconate) 0.0003 M
  D-Fructose 6-phosphate => D-Glucose 6-phosphate; inhibited by Sorbitol 6-phosphate; rate law Inhibition; recombinant; pH 7, 80 °C; Ki(Sorbitol 6-phosphate) 0.00019 M, concentration(D-Fructose 6-phosphate) 0.005 M

Reaction: D-Glucose 6-phosphate <-> D-Fructose 6-phosphate (SABIO-RK)